A human disease entry

Drugs
  Alprostadil

Name of this disease: Pulmonary atresia with ventricular septal defect
KEGG disease H01803
Category: Congenital malformation

Pulmonary atresia with ventricular septal defect (PA-VSD) is a rare and complex cyanotic congenital heart malformation that has a high incidence of early mortality. PA-VSD presents with complete absence of any communication between the right ventricle and the pulmonary arteries. The blood supply to the pulmonary arteries is provided by a patent arterial duct or by major aorto pulmonary collateral arteries (MAPCAs). Two-thirds of the cases with pulmonary atresia are associated with MAPCAs, which can vary greatly in number and site of origin. PA-VSD shares similarities with tetralogy of Fallot (TOF) and has been considered a severe end of the spectrum of TOF. Although surgical interventions have been employed successfully for a number of years, the long-term prognosis has remained poor with an increased incidence of sudden death. An association between conotruncal cardiac abnormalities and 22q11.2 deletion during fetal life has been investigated and reported to occur in 20% of cases of PA-VSD.

Classification
  Human diseases in ICD-11 classification > 20 Developmental anomalies > Structural developmental anomalies primarily affecting one body system > Structural developmental anomalies of the circulatory system > Structural developmental anomaly of heart or great vessels > LA88  Congenital anomaly of a ventricle or the ventricular septum

Comment
  See also H01525 22q11.2 deletion syndrome, and H00549 Tetralogy of Fallot.

Cross-references
  ICD-11: LA88.2
  MeSH: D018633
  OMIM: 178370

References
  Fan C et al. Reconstruction of the pulmonary posterior wall using in situ autologous tissue for the treatment of pulmonary atresia with ventricular septal defect. J Cardiothorac Surg 12:12 (2017) doi:10.1186/s13019-017-0578-4
  Fouilloux V et al. Management of patients with pulmonary atresia, ventricular septal defect, hypoplastic pulmonary arteries and major aorto-pulmonary collaterals: Focus on the strategy of rehabilitation of the native pulmonary arteries. Arch Cardiovasc Dis 105:666-75 (2012) doi:10.1016/j.acvd.2012.08.003
  Vesel S et al. Prenatally diagnosed pulmonary atresia with ventricular septal defect: echocardiography, genetics, associated anomalies and outcome. Heart 92:1501-5 (2006) doi:10.1136/hrt.2005.083295
  Murthy K et al. Management of ventricular septal defect with pulmonary atresia and major aorto pulmonary collateral arteries: Challenges and controversies. Ann Pediatr Cardiol 3:127-35 (2010) doi:10.4103/0974-2069.74040
  Kulkarni DV et al. A Rare Case of Pulmonary Atresia with Ventricular Septal Defect with a Right Sided Aortic Arch and a Calcified Pulmonary AVM Presenting in an Adult without Cyanosis. Case Rep Radiol 2014:614647 (2014) doi:10.1155/2014/614647
